Text mining of the figure suggests these Homo sapiens genes: PTEN, OTUD1, ZNRF1, VHL, USP46, LZTFL1, FBXW7, SLC7A5

Caption: The role of Deubiquitylase in the PI3K/AKT/mTOR signaling pathway signaling pathway. VHL can ubiquitinate and degrade RAPTOR, an integral component of the mTORC1 complex, thereby inhibiting the AKT signaling pathway. VHL can also directly inhibit AKT activity to inhibit the AKT signaling pathway. In VHL-deficient cells, HIF-2α upregulates SLC7A5 amino acid carrier expression to enhance mTORC1 activity. ZNRF1 can polyubiquitinate and degrade AKT, and also interacts with LZTFL1 to inhibit AKT. Fbxw7 ubiquitinates and degrades mTOR. USP46 inhibits AKT levels. OTUD1 deubiquitinates and stabilizes PTEN, and regulates its inhibitory effect on AKT through deubiquitination
Paper: Dysregulation of ubiquitination modification in renal cell carcinoma. Hongjie You, et al. Front Genet. 2024;15(NA). PMC11693700, F6
Pathway figure: Deubiquitylase in the PI3K/AKT/mTOR signaling pathway signaling pathway
